Pathway figure: Schematic diagram illustrates how PPARG agonists enhance the antitumor effects of olaparib
Paper: PPAR-γ agonist Inactivate Cellular Senescence by Inhibiting SIRT1 Signaling to Confer Increased Sensitivity to Olaparib in Ovarian Cancer Cells. Zehua Wang, et al. Saudi J Med Med Sci. 2026;14(2). PMC13225764, F5

Caption: The schematic diagram illustrates how PPAR-γ agonists enhance the antitumor effects of olaparib. Olaparib resistance is associated with PPAR-γ downregulation, SIRT1 upregulation, and SASP-driven cellular senescence (left panel). Pioglitazone (a PPAR-γ agonist) reverses this cascade, inhibiting cellular senescence by suppressing the SIRT1 signaling pathway, thereby increasing the sensitivity of ovarian cancer cells to olaparib (right panel)
